A compound

## Properties
* Formula: C6H11NO2
* Exact mass: 129.079
* Mol weight: 129.157

Name of this compound: trans-3-Aminocyclopentane-1-carboxylic acid
KEGG compound C13696

## Cross-references
* CAS: 57376-72-4
* PubChem: 586285
* ChEBI: 195689 33991
* NIKKAJI: J395.721G
